MNXR110293: R06488

Reaction: dTDP-L-oleandrose + Avermectin B1a aglycone = dTDP + 3 H(+) + Avermectin B1a monosaccharide
Mass and charge balanced.
EC numbers: 2.4.1.-

The same reaction in each source database:
- KEGG R06488: Avermectin B1a aglycone + dTDP-L-oleandrose <=> Avermectin B1a monosaccharide + dTDP
- ModelSEED rxn04349 (R06488): dTDP-L-oleandrose + Avermectin B1a aglycone = dTDP + Avermectin B1a monosaccharide
